Automatic matches of the figure's words to Homo sapiens gene names (unchecked): PGM3, UAP1, GNPNAT1, UXS1, UGDH, GYG1, AGL

Caption: Expression of DEGs enriched in the amino sugar and nucleotide sugar metabolism and starch and sucrose metabolism pathways in the comparison group L vs. O. Genes in red or blue refer to up- or down-regulation responding to CO2, respectively. Genes in green refer to both up- and down-regulation in response to CO2
Paper: Combined Transcriptomic and Metabolomic Analyses of the Response of Ganoderma lucidum to Elevated CO2. Tingting Fang, et al. J Fungi (Basel). 2026 Jan;12(1). PMC12842923, F8
Pathway figure: Expression of DEGs enriched in the amino sugar and nucleotide sugar metabolism and starch and sucrose metabolism pathways in the comparison group L vs
